Possible Homo sapiens genes, matched automatically to the figure's text: KLK6, HRG, LSAMP, CLU, CST3, BCAN, GSN, APOE, AGT, APOH, CHGA, APOD, NRCAM, CHGB, APP, SCG3, APOA1, HP, HBA1, NCAM1, HBB, FGA, CSTA, APOA2, CLEC3B, SERPINF1, IGFBP7

Caption: (a) Pathway analysis (STRING v9.05) of 39 proteins significantly dysregulated in the CSF of subjects with mild or moderate delirium relative to the mild AD control with no delirium. Subjects from both the Sydney and Edinburgh Delirium Studies were used. These are a subset of proteins listed in , which are dysregulated in at least 4 out of 17 delirium patients. The STRING MCL clustering tool was used to identify up to four clusters in this data set (clustered proteins are marked in same colour circles), and include; chromogranin and secretogranin, apolipoproteins, clotting factors and regulatory proteins. The protein acronyms were as provided by the ProteinPilot software, which uses the gene symbol nomenclature based on the Guidelines for Human Gene Nomenclature and http://www.genenames.org/guidelines.html. (b) Pathway analysis (STRING v9.05) of proteins whose iTRAQ ratio is significantly correlated with MMSE score (regression analysis P-values are shown in ). Delirium and normal control subjects from both the Sydney Delirium and Edinburgh Studies were used for the regression analysis. The STRING MCL clustering tool was used to identify up to four clusters in this data set. (c) Theoretical model of the relationship between proteomic changes and delirium pathophysiology. The proteins shown on this schematic are the significantly dysregulated proteins listed in and . CSF, cerebrospinal fluid.
Paper: Quantitative proteomics of delirium cerebrospinal fluid. A Poljak, et al. Transl Psychiatry. 2014 Nov;4(11):e477. PMC4259987, F2
Pathway figure: Pathway analysis (STRING v9.05) of 39 proteins significantly dysregulated in the CSF of subjects with mild or moderate delirium relative to the mild AD control with no delirium
